Type: protein
Organism: Homo sapiens

Curated causal relations that act on it:
1. ATAT1 (Alpha-tubulin N-acetyltransferase 1) stabilizes [this protein] by acetylation.
  Evidence (PMID 29703898; in vitro): Alpha-Tubulin acetyltransferase (alphaTAT1) is the major α-tubulin lysine-40 (K40) acetyltransferase in mammals, nematodes, and protozoa, and its activity plays a conserved role in several microtubule-based processes. The tubulin subunits of microtubules are acetylated, and lysine-40 (K40) of the alpha-tubulin subunit has been identified as an important conserved site of microtubule acetylation (6–8). This modification is considered a hallmark of stable, long-lived microtubules
2. Elongator complex (complex: ELP1, ELP6, ELP2, ELP5, ELP4, ELP3) up-regulates the activity of [this protein] by acetylation.
  Evidence (PMID 19185337; Homo sapiens, HEK-293 cell): Elongator Subunits Interact with the Microtubules and Are Required for Proper Acetylation of α-Tubulin.
3. NUMA1 (Nuclear mitotic apparatus protein 1) up-regulates [this protein] by binding.
  Evidence (PMID 11956313; Homo sapiens): Direct binding of numa to tubulin is mediated by a novel sequence motif in the tail domain that bundles and stabilizes microtubules.
4. TTL (Tubulin--tyrosine ligase) down-regulates [this protein] by tyrosination.
  Evidence (PMID 22020298; Homo sapiens): Tubulin tyrosine ligase (ttl) adds a c-terminal tyr to __tubulin as part of a tyrosination/detyrosination cycle present in most eukaryotic cells. / ttl inhibits spontaneous tubulin polymerization

Regulated entity: TUBA8
Identifier: Q9NY65
Protein name: Tubulin alpha-8 chain